Reaction: tri-trans,hepta-cis-undecaprenyl diphosphate + 2 H(+) + a 3-O-[beta-D-galactosyl-(1->4)-alpha-D-galactosyl-(1->3)-N,N'-diacetyl-beta-D-bacillosaminyl]-(Ser)-[protein] = Protein-L-serines + beta-D-galactosyl-(1->4)-alpha-D-galactosyl-(1->3)-N,N'-diacetyl-alpha-D-bacillosaminyl-diphospho-di-trans,octa-cis-undecaprenol
Mass and charge balanced.
Compounds:
- tri-trans,hepta-cis-undecaprenyl diphosphate (MNXM1364355; chebi:60388), C55H89O7P2, charge -3, SMILES CC(C)=CCC/C(C)=C/CC/C(C)=C/CC/C(C)=C/CC/C(C)=C\CC/C(C)=C\CC/C(C)=C\CC/C(C)=C\CC/C(C)=C\CC/C(C)=C\CC/C(C)=C\COP(=O)([O-])OP(=O)([O-])[O-]
- H(+) (MNXM1; mnx:PROTON), H, charge 1, SMILES [H+]
- a 3-O-[beta-D-galactosyl-(1->4)-alpha-D-galactosyl-(1->3)-N,N'-diacetyl-beta-D-bacillosaminyl]-(Ser)-[protein] (MNXM97681; metacycM:Protein-trisaccharide-L-ser), C25H41N3O16*2, charge 0, SMILES [*]N[C@@H](CO[C@@H]1O[C@H](C)[C@@H](NC(C)=O)[C@H](O[C@H]2O[C@H](CO)[C@H](O[C@H]3O[C@H](CO)[C@H](O)[C@H](O)[C@H]3O)[C@H](O)[C@H]2O)[C@H]1NC(C)=O)C([*])=O
- Protein-L-serines (MNXM680861; seedM:cpd27943), C3H6NO2*2, charge 1, SMILES [*][NH2+][C@@H](CO)C([*])=O
- beta-D-galactosyl-(1->4)-alpha-D-galactosyl-(1->3)-N,N'-diacetyl-alpha-D-bacillosaminyl-diphospho-di-trans,octa-cis-undecaprenol (MNXM97367; metacycM:CPD-14296), C77H126N2O21P2, charge -2, SMILES CC(=O)N[C@H]1[C@@H](OP(=O)([O-])OP(=O)([O-])OC/C=C(/C)CC/C=C(/C)CC/C=C(/C)CC/C=C(/C)CC/C=C(/C)CC/C=C(/C)CC/C=C(/C)CC/C=C(\C)CC/C=C(\C)CC/C=C(\C)CCC=C(C)C)O[C@H](C)[C@@H](NC(C)=O)[C@@H]1O[C@H]1O[C@H](CO)[C@H](O[C@H]2O[C@H](CO)[C@H](O)[C@H](O)[C@H]2O)[C@H](O)[C@H]1O

The same reaction in each source database:
- ModelSEED: (galactosaminyl)2-N,N'-diacetylbacillosaminyl-alpha1-diphospho-di-trans,octa-cis-undecaprenol + Protein-L-serines = tritrans,heptacis-Undecaprenyl diphosphate + Protein-trisaccharide-L-ser

Names: oligosaccharide transferase to O-glycosylate proteins

Source identifiers: ModelSEED rxn41251
MetaNetX MNXR183937
